Regulon: T-box(Val) regulon
Species: Clostridium difficile 630
Database: RegPrecise 3
Biological process: Amino acid metabolism
Effector: Val-tRNA
Regulator family: RF00230
Regulog: T-box(Val) - Clostridiaceae
Regulator type: RNA regulatory element
Size: 1 genes in 1 operons
Method: comparative genomics reconstruction; positions are relative to the first gene's start codon

Regulated operons:
- valS. Element: ATTAAAGACTGAGAA... at -339 (score 97.6). Genes: valS (CD3256): Valyl-tRNA synthetase (EC 6.1.1.9).
